# SO4326 regulon

Organism: Shewanella pealeana ATCC 700345
Source: RegPrecise 3
Regulator type: Transcription factor
Regulation mode: repressor
Size: 3 genes in 1 operons
Method: comparative genomics reconstruction; positions are relative to the first gene's start codon

Regulated operons:
- vexR-vexB-vexA. Site: ATGAATGAACGTTCATTCAT at 0 (score 7.6). Genes: vexR (Spea_0359): putative bile resistance transcriptional regulator VexR, TetR family; vexB (Spea_0358): Probable Co/Zn/Cd efflux system membrane fusion protein; vexA (Spea_0357): Cation/multidrug efflux pump.

Biological process: Multidrug resistance
Regulator family: TetR
Regulator locus tag: Spea_0359
Regulog: SO4326 - Shewanellaceae
